# CRB1-MPP4-MPP5 complex

Organism: Homo sapiens
Source: CORUM
Cell line: eye
Purification: coimmunoprecipitation
Reference: PMID 15914641

This complex is localized in outer limiting membrane.

Subunits (3):
- CRB1 (crumbs cell polarity complex component 1): Protein crumbs homolog 1
- MPP4 (MAGUK p55 scaffold protein 4): MAGUK p55 subfamily member 4
- PALS1 (protein associated with LIN7 1, MAGUK p55 family member): Protein PALS1

Functions: visual perception; response to light stimulus; detection of light stimulus
